Model for osteoblast lineage development mediated by the Axin2/Beta-catenin/cyclin D1 regulatory pathway
β-catenin/cyclin D1 mediated development of suture mesenchyme in calvarial morphogenesis. Anthony J Mirando, et al. BMC Dev Biol. 2010;10:116-116. PMC3001432, F9

Model for osteoblast lineage development mediated by the Axin2/β-catenin/cyclin D1 regulatory pathway. Growing evidence suggests that Axin2/β-catenin regulates the self renewal of mesenchymal stem cells (MSCs) and the expansion of skeletogenic progenitors during calvarial morphogenesis [-]. This study shows that cyclin D1 is a downstream modulator, acting in this regulatory axis. Furthermore, canonical Wnt signaling promotes specification of osteoprogenitors which are Runx2+ and Osx+, but prohibits terminal differentiation of mature osteoblasts expressing high levels of Op. Nonetheless, osteoblasts expressing low levels of Op are matrix-secreting cells capable of mediating bone synthesis.

Text mining of the figure suggests these Homo sapiens genes: SP7, RUNX2, AXIN2
